Ceramide phosphomannosylinositol
================================

SwissLipids class SLM:000000835.
Abbreviation: MIPC
Synonyms: Mannosylinositol-1-phosphoceramide
Parent class: Ceramides and derivatives; Phosphosphingolipids
Formula: C16H27NO16PR2
SMILES: OC[C@H]1OC(O[C@@H]2[C@@H](O)[C@H](O)[C@@H](O)[C@@H](O)[C@H]2OP([O-])(=O)OC[C@H](NC([*])=O)[C@H](O)[*])[C@@H](O)[C@@H](O)[C@@H]1O
ChEBI: CHEBI:64997
Lipid structures in the class: 5
PMIDs: 10931938, 11006294, 20727985, 22322963